ENTPD5 (Homo sapiens): relations recorded in KEGG
The pairs below are inferred automatically from reactions and complexes. Any citations are for those, not for the pair itself.

ENTPD5 catalyses a step that follows the step catalysed by A4GALT; ABO; ALG13; ALG14; ALG5; B3GALNT1; B3GALT1; B3GALT2; B3GALT4; B3GALT5; B3GALT6; B3GAT2; B3GNT3; B3GNT5; B3GNT6; B4GALNT1; B4GALT1; B4GALT2; B4GALT3; B4GALT4; B4GALT6; B4GALT7; B4GAT1; C1GALT1; CA1.
ENTPD5 catalyses a step that follows the step catalysed by CD38; CHPF2; CHSY1; CSGALNACT2; DPM2; EXT1; EXTL1; EXTL3; GALC; GALNT4; GBGT1; GCNT1; GCNT2; GCNT3; GCNT4; GLB1; GNE; GYS2; MGAT1; MGAT2; MGAT3; MGAT4B; MGAT4C; MGAT5; PCK2.
ENTPD5 catalyses a step that follows the step catalysed by PFKP; PIGA; PIGC; PIGH; PIGP; PIGQ; PIGY; PLOD3; SUCLA2; SUCLG1; SUCLG2; UGCG; UGT1A1; UGT1A10; UGT1A3; UGT1A4; UGT1A5; UGT1A6; UGT1A7; UGT1A8; UGT1A9; UGT2A1; UGT2A2; UGT2A3; UGT2B10.
ENTPD5 catalyses a step that follows the step catalysed by UGT2B11; UGT2B15; UGT2B17; UGT2B28; UGT2B4; UGT2B7; UGT8; XYLT1; XYLT2.
ENTPD5 catalyses a step that precedes the step catalysed by DPAGT1.